Olfr491 (MGI:MGI:3030325)
Organism: Mus musculus
Type: Gene Ontology causal activity model

Annotated activities:
- Or5p1 acts causally upstream of or within G protein-coupled receptor signaling pathway [PMID 14611657]
- Or5p1 acts causally upstream of or within sensory perception of smell [PMID 14611657]
- Or5p1 has olfactory receptor activity [PMID 14611657]
Other statements:
- Or5p1 (located in membrane) [PMID 14611657]